Nef Mediated CD8 Down-regulation
Signed pathway graph from Reactome. Organism: Homo sapiens.
Genes (1): ATP6V1H

AP-2 Complex is a complex of CD8:Nef:AP-2 Complex:v-ATPase Complex
CD8:Nef:AP-2 Complex:v-ATPase Complex is a complex of CD8:Nef Complex, ATP6V1H, AP-2 Complex
CD8:Nef:AP-2 Complex:v-ATPase Complex activates or gives rise to (+) CD8:Nef:AP-2 Complex:v-ATPase Complex
myristoylated Nef Protein (numerous variants) is released or formed from CD8:Nef:AP-2 Complex:v-ATPase Complex
ATP6V1H is released or formed from CD8:Nef:AP-2 Complex:v-ATPase Complex